Regulated entity: SKAP1
Type: protein
Organism: Homo sapiens
Identifier: Q86WV1
Protein name: Src kinase-associated phosphoprotein 1

Curated causal relations that act on it:
PTPRC (Receptor-type tyrosine-protein phosphatase C) up-regulates the activity of SKAP1 by dephosphorylation at Tyr232 (EEEKEETyDDIDGFD).
  Evidence (PMID 11909961; Homo sapiens, JURKAT cell): Mutational analysis demonstrated the pivotal role of Tyr-232 in SKAP55 in the association with CD45. In Jurkat cells, anti-CD3 antibody stimulation promoted SKAP55 tyrosine phosphorylation and translocation from the cytoplasm to the membrane. Overexpression of SKAP55 in these cells induced transcriptional activation of the IL-2 promoter, while mutant SKAP55-Y232F totally suppressed the promoter activity. Furthermore, overexpression of SKAP55-Y232F also caused the tyrosine hyperphosphorylation of Fyn with a decreased kinase activity. Thus, SKAP55 is an essential adapter to couple CD45 with the Src family kinases for dephosphorylation and, thus, positively regulates TCR signaling.